all-trans-pentaprenyl-diphosphate diphosphate-lyase (cylizing, stellata-2,6,19-triene-forming)
KEGG reaction R11843

[Equation]
all-trans-Pentaprenyl diphosphate <=> Stellata-2,6,19-triene + Diphosphate

[Compounds]
  Diphosphate (C00013, H4P2O7)
  all-trans-Pentaprenyl diphosphate (C04217, C25H44O7P2)
  Stellata-2,6,19-triene (C21703)

[Enzymes]
  stellata-2,6,19-triene synthase (EC 4.2.3.178)

[Cross-references]
  RHEA: 54079
